MNXR134511: reaction in the MetaNetX namespace

Reaction: Hexan-1-ol-6-oate + NADP(+) = NADPH + 6-oxohexanoate
Not balanced or not checked.
Compounds:
- Hexan-1-ol-6-oate (MNXM11809; seedM:cpd03639)
- NADP(+) (MNXM5; chebi:58349), C21H25N7O17P3, charge -3, SMILES NC(=O)C1=CC=C[N+]([C@@H]2O[C@H](COP(=O)([O-])OP(=O)([O-])OC[C@H]3O[C@@H](N4C=NC5=C4N=CN=C5N)[C@H](OP(=O)([O-])[O-])[C@@H]3O)[C@@H](O)[C@H]2O)=C1
- NADPH (MNXM738702; chebi:57783), C21H26N7O17P3, charge -4, SMILES NC(=O)C1=CN([C@@H]2O[C@H](COP(=O)([O-])OP(=O)([O-])OC[C@H]3O[C@@H](N4C=NC5=C4N=CN=C5N)[C@H](OP(=O)([O-])[O-])[C@@H]3O)[C@@H](O)[C@H]2O)C=CC1
- 6-oxohexanoate (MNXM831; chebi:18322), C6H9O3, charge -1, SMILES O=CCCCCC(=O)[O-]

The same reaction in each source database:
- ModelSEED rxn03454: NADP + Hexan-1-ol-6-oate = NADPH + 6-Oxohexanoate
